Metabolic pathways upregulated in P. aeruginosa growing at 37°C at exponential phase
The interplay between temperature and growth phase shapes the transcriptional landscape of Pseudomonas aeruginosa. Rachel E. Robinson, et al. bioRxiv. 2025 Sep 17;208(4). PMC11230357, F2

A selection of notable metabolic and enzymatic pathways that were characteristic of PAO1 growing at 37°C at exponential phase. Genes labeled in red were significantly upregulated at 37°C (fold change > 2, adjusted p-value < 0.05). Pathways are simplified to highlight the function of thermoregulated genes. Pathways or genes related to anaerobic growth and survival and/or induced by low oxygen conditions are marked with Low O2. Abbreviations: MGD – molybdopterin guanine dinucleotide; ROS – reactive oxygen species; HCN – hydrogen cyanide, ? – indicates an incomplete understanding in a specific aspect of a metabolic pathway

Automatic matches of the figure's words to Homo sapiens gene names (unchecked): APOBEC3G, MTG1, AZU1, MALAT1, ATP8A2, WDTC1, BEX3, F11, PTCRA, SLC25A1
